# adrenomedullin receptor
KEGG ortholog K04242
Symbol: ADMR

Functional classification
KEGG Orthology (KO) > Brite Hierarchies > Protein families: signaling and cellular processes > G protein-coupled receptors
G protein-coupled receptors > Rhodopsin family > Peptide > Adrenomedullin (G10D)

Genes in model organisms
Homo sapiens (human): ACKR5
Mus musculus (house mouse): Ackr5
Rattus norvegicus (rat): Ackr5
Danio rerio (zebrafish): ackr5

References
Hanze J et al. Molecular cloning of a novel human receptor gene with homology to the rat adrenomedullin receptor and high expression in heart and immune system. Biochem Biophys Res Commun 240:183-8 (1997) PMID:9367907
